MNXR194401: reaction in the MetaNetX namespace

Reaction: CMP + a 3-O-{alpha-Neu5Ac-(2->3)-beta-D-Gal-(1->3)-[alpha-Neu5Ac-(2->6)]-alpha-D-GalNAc}-L-seryl-[protein] = CMP-N-acetyl-beta-neuraminate + 3-O-[alpha-Neu5Ac-(2->3)-beta-D-Gal-(1->3)-alpha-D-GalNAc]-L-Ser-[protein]
Not balanced or not checked.
Compounds:
- CMP (MNXM1103302; chebi:60377), C9H12N3O8P, charge -2, SMILES NC1=NC(=O)N([C@@H]2O[C@H](COP(=O)([O-])[O-])[C@@H](O)[C@H]2O)C=C1
- a 3-O-{alpha-Neu5Ac-(2->3)-beta-D-Gal-(1->3)-[alpha-Neu5Ac-(2->6)]-alpha-D-GalNAc}-L-seryl-[protein] (MNXM1135012; rheaG:16761)
- CMP-N-acetyl-beta-neuraminate (MNXM1103953; chebi:57812), C20H29N4O16P, charge -2, SMILES CC(=O)N[C@H]1[C@H]([C@H](O)[C@H](O)CO)O[C@](OP(=O)([O-])OC[C@H]2O[C@@H](N3C=CC(N)=NC3=O)[C@H](O)[C@@H]2O)(C(=O)[O-])C[C@@H]1O
- 3-O-[alpha-Neu5Ac-(2->3)-beta-D-Gal-(1->3)-alpha-D-GalNAc]-L-Ser-[protein] (MNXM1135011; rheaG:16760)

The same reaction in each source database:
- Rhea 65280: 3-O-[alpha-Neu5Ac-(2->3)-beta-D-Gal-(1->3)-alpha-D-GalNAc]-L-Ser-[protein] + CMP-N-acetyl-beta-neuraminate = a 3-O-{alpha-Neu5Ac-(2->3)-beta-D-Gal-(1->3)-[alpha-Neu5Ac-(2->6)]-alpha-D-GalNAc}-L-seryl-[protein] + CMP + H(+)
